Putative pyruvate formate-lyase 3-activating enzyme (ybiY, b0824, UniProt P75794); also called Formate-C-acetyltransferase-activating enzyme 3, PFL-activating enzyme 3

Organism: Escherichia coli K-12 MG1655
EC: 1.97.1.4
Location: Cytoplasm
General function: Involved in oxidoreductase activity
Specific function: Activation of pyruvate formate-lyase 2 under anaerobic conditions by generation of an organic free radical, using S- adenosylmethionine and reduced flavodoxin as cosubstrates to produce 5'-deoxy-adenosine

Metabolites:
5'-Deoxyadenosine; L-Methionine; S-Adenosylmethionine

Gene Ontology:
Component: cell part; cytoplasm; intracellular part
Function: 4 iron, 4 sulfur cluster binding; binding; catalytic activity; iron-sulfur cluster binding; metal cluster binding; oxidoreductase activity
Process: alcohol metabolic process; cellular metabolic process; glucose metabolic process; hexose metabolic process; metabolic process; monosaccharide metabolic process; oxidation reduction; oxygen and reactive oxygen species metabolic process; small molecule metabolic process

References:
PMID 9278503, PMID 16738553, PMID 8905232